(S)-pyrethrolone (cpd23983) in ModelSEED biochemistry

formula C11H14O2, charge 0, mass 178.0; SMILES C=C/C=C\CC1=C(C)[C@@H](O)CC1=O; InChIKey IVGYSSJKFLEVIX-LWTINBJPSA-N

Synonyms: (4S)-4-hydroxy-3-methyl-2-[(2Z)-penta-2,4-dien-1-yl]cyclopent-2-en-1-one; (Z,S)-pyrethrolone

MetaCyc CPD-13661; ChEBI 39111

Formed in:
- 12-OPDA => (S)-pyrethrolone (rxn23097)
- H2O + Pyrethrin I => H+ + Chrysanthemic acid + (S)-pyrethrolone (rxn23098)
Consumed in:
- (S)-pyrethrolone + (1R,3R)-chrysanthemoyl CoA <=> CoA + Pyrethrin I (rxn41319)
- (S)-pyrethrolone + (1R,3R)-pyrethroyl-CoA <=> CoA + Pyrethrin II (rxn54923)